Reaction: H+ + NADPH + p-Tolualdehyde <-> NADP+ + alpha-Hydroxy-p-xylene (SABIO-RK)
MetaNetX Reaction: MNXR130059